SNCA protein (gene SNCA, UniProt A6QQ08, BMDBP02545)

Organism: Bos taurus
Type: enzyme
General function: Involved in arachidonic acid binding

Associated metabolites
Arachidonic acid